DYNLRB2: innate immunity interactions
Curated in InnateDB. Organism: Homo sapiens.

- APP physically associates with DYNLRB2 (physical association). protein array, PMID 21832049